A KEGG ortholog group

Pathways
  Cell cycle (map04110)

Functional classification
  KEGG Orthology (KO) > Brite Hierarchies > Protein families: genetic information processing > DNA replication proteins
  DNA replication proteins > Eukaryotic type > DNA Replication Initiation Factors > Other initiation factors

Name of this ortholog: Treslin
KEGG ortholog K26117
Symbol: TICRR

Genes in model organisms
  Homo sapiens (human): TICRR
  Mus musculus (house mouse): Ticrr
  Rattus norvegicus (rat): Ticrr
  Danio rerio (zebrafish): ticrr

References
  Kumagai A et al. Treslin collaborates with TopBP1 in triggering the initiation of DNA replication. Cell 140:349-59 (2010) doi:10.1016/j.cell.2009.12.049
